Regulon: LtbR regulon
Organism: Corynebacterium glutamicum ATCC 13032
Source: RegPrecise 3
Regulator type: Transcription factor
Regulation mode: repressor
Size: 6 genes in 5 operons
Method: comparative genomics reconstruction; positions are relative to the first gene's start codon
Biological process: Tryptophan biosynthesis; Leucine biosynthesis
Regulator family: IclR
Regulator locus tag: cg1486
Regulog: LtbR - Corynebacteriaceae

Regulated operons:
Operon trpE
  Site: AGTCCCATTTTGTGAATAA at -263 (score 3.7)
  trpE (cg3359): Anthranilate synthase, aminase component (EC 4.1.3.27)
Operon leuB
  Sites: AAGTCCATATAGTGAGAAG at -32 (score 4.1); AATCCCACAACATGAAACT at -11 (score 4.9)
  leuB (cg1453): 3-isopropylmalate dehydrogenase (EC 1.1.1.85)
Operon leuC-leuD
  Sites: CATTTCACCCAATGAGACG at -167 (score 4.9); AATCTCATATAGTGAGATT at -47 (score 5.3)
  leuC (cg1487): 3-isopropylmalate dehydratase large, subunit (EC 4.2.1.33)
  leuD (cg1488): 3-isopropylmalate dehydratase, small subunit (EC 4.2.1.33)
Operon cg1658
  Sites: AATCTCAATATATGAAACC at -122 (score 4.7); CATCTCATTGTATGGGATT at -92 (score 5.2)
  cg1658: Putative leucine permease
Operon ltbR
  Sites: AATCTCACTATATGAGATT at -152 (score 5.3); CGTCTCATTGGGTGAAATG at -32 (score 4.9); AAATTCAAGGTATGGGACA at -11 (score 3.9)
  ltbR (cg1486): Leucine and tryptophan biosynthesis transcriptional regulator LtbR, IclR family
